Regulation of bim gene expression by NGF in sympathetic neurons
FOXO transcription factors directly activate bim gene expression and promote apoptosis in sympathetic neurons. Jonathan Gilley, et al. J Cell Biol. 2003 Aug 18;162(4):613-622. PMC2173804, Figure 8

Regulation of bim gene expression by NGF in sympathetic neurons. FOXO transcriptional activity is inhibited by NGF via PI3-K signaling and Akt/SGK-mediated phosphorylation. NGF withdrawal and LY294002 inhibit PI3-K signaling, resulting in FOXO activation and subsequent activation of the bim promoter via the bim1 and bim2 FOXO binding sites. The JNK pathway is repressed in the presence of NGF. PI3-K signaling could account for some of this repression via Akt-mediated inhibition of MLK activity but PI3-K–independent pathways may also be involved. NGF withdrawal and LY294002 activate the JNK pathway via mixed lineage kinase 3 (MLK3), resulting in c-Jun activation. Dominant-negative c-Jun (DN c-Jun) can partially inhibit BIM induction after NGF withdrawal, which suggests that c-Jun/AP-1 may also directly regulate the bim promoter. Furthermore, our results do not rule out the possibility that other transcription factors/signaling pathways might also be involved in regulation of bim promoter activity or that NGF might regulate BIM expression post transcriptionally.
